# JAK1/STAT1/STAT3
Type: complex
Organism: Homo sapiens
Identifier: SIGNOR-C120
Members: JAK1, STAT1/STAT3

Curated causal relations that act on it:
EGFR (Epidermal growth factor receptor) up-regulates the activity of JAK1/STAT1/STAT3 (complex) by phosphorylation.
  Evidence (PMID 15284024; Homo sapiens): Stimulation of EGFR induces Tyr701 phosphorylation of STAT1 and initiates complex formation of STAT1 and STAT3 with JAK1 and JAK2. Thereafter, the STATs translocate to the nucleus within 15 min.

JAK1 (Tyrosine-protein kinase JAK1) is a component of JAK1/STAT1/STAT3 (complex).
  Evidence (PMID 15284024; Mus musculus): Stimulation of EGFR induces Tyr701 phosphorylation of STAT1 and initiates complex formation of STAT1 and STAT3 with JAK1 and JAK2. Thereafter, the STATs translocate to the nucleus within 15 min.

STAT1/STAT3 (complex: STAT3, STAT1) is a component of JAK1/STAT1/STAT3 (complex).
  Evidence (PMID 15284024; Mus musculus): Stimulation of EGFR induces Tyr701 phosphorylation of STAT1 and initiates complex formation of STAT1 and STAT3 with JAK1 and JAK2. Thereafter, the STATs translocate to the nucleus within 15 min.